EC 1.1.1.42: isocitrate dehydrogenase (NADP+) (BRENDA) (part 11 of 11)
Reaction: isocitrate + NADP+ = 2-oxoglutarate + CO2 + NADPH + H+

Protein in Cucumis sativus: studied in [Hyskova 2017]
Cofactors in Cucumis sativus: NADPH [Hyskova 2017]
Expression in Cucumis sativus: down-regulated (immediately following application of hypoosmotic stress, the activity of the enzyme in leaves decreases compared to plants grown in soil. After 3 days, a defense response appears in the form of substantially (3.1fold) increased specific activities in hypoosmotically stressed leaves) [Hyskova 2017]; up-regulated (immediately following application of hypoosmotic stress, the activity of the enzyme in leaves decreases compared to plants grown in soil. After 3 days, a defense response appears in the form of substantially (3.1fold) increased specific activities in hypoosmotically stressed leaves) [Hyskova 2017]; up-regulated (plants exposed to salt stress for three days exhibit significantly (1.7fold) increased specific activity in leaves compared to non-stressed controls grown in soil) [Hyskova 2017]
Source tissue in Cucumis sativus: leaf [Hyskova 2017]; root [Hyskova 2017]
pH optimum in Cucumis sativus: 7.8 (assay at) [Hyskova 2017]
Temperature optimum in Cucumis sativus: 20 °C (assay at) [Hyskova 2017]
Names used in Cucumis sativus: NADP-ICDH [Hyskova 2017]; NADP-isocitrate dehydrogenase [Hyskova 2017]

Protein in Pinus pinaster: A0AR16 (clone INRA 717 1-B4) [Pascual 2018]
Natural substrates and products in Pinus pinaster: isocitrate + NADP+ <=> 2-oxoglutarate + CO2 + NADPH + H+ [Pascual 2018]
Cofactors in Pinus pinaster: NADP+ [Pascual 2018]
Function in Pinus pinaster: physiological function (enzyme-overexpressing transgenic poplars show an increased expression of glutamine synthetase, glutamate decarboxylase and other genes associated with vascular differentiation. Furthermore, these plants exhibit increased growth in height, longer internodes and enhanced vascular development in young leaves and the apical region of stem) [Pascual 2018]
Localisation in Pinus pinaster: cytosol [Pascual 2018]
Source tissue in Pinus pinaster: leaf [Pascual 2018]; stem [Pascual 2018]
Cloning in Pinus pinaster: expressed in Populus tremula x Populus alba [Pascual 2018]
Names used in Pinus pinaster: ICDH [Pascual 2018]; NADP+-IDH [Pascual 2018]; NADP+-isocitrate dehydrogenase [Pascual 2018]

Protein in Bacillus subtilis: studied in [Ramaley 1973]
Natural substrates and products in Bacillus subtilis: isocitrate + NADP+ -> 2-oxoglutarate + NADPH + H+ + CO2 [Ramaley 1973]
Inhibitors (-) in Bacillus subtilis: glyoxylate (plus oxaloacetate) [Ramaley 1973]
KM in Bacillus subtilis: 0.0091 mM for D,L-isocitrate [Ramaley 1973]; 0.0274 mM for NADP+ [Ramaley 1973]
Molecular weight in Bacillus subtilis: 75000-80000 Da (gel filtration) [Ramaley 1973]
Temperature optimum in Bacillus subtilis: 25 °C (assay condition) [Ramaley 1973]; 37 °C [Ramaley 1973]
Thermal stability in Bacillus subtilis: 54 °C (50% loss of activity in 1 h) [Ramaley 1973]

Protein in Desulfotalea psychrophila: DP0778 (Q6AQ66) [Fedoy 2007]
Substrates and products in Desulfotalea psychrophila: isocitrate + NADP+ -> 2-oxoglutarate + CO2 + NADPH + H+ [Fedoy 2007]
kcat in Desulfotalea psychrophila: 4.5 s-1 for NADP+ (5°C) [Fedoy 2007]; 4.5 s-1 for isocitrate (5°C) [Fedoy 2007]; 31.4 s-1 for NADP+ (25°C) [Fedoy 2007]; 31.4 s-1 for isocitrate (25°C) [Fedoy 2007]
Thermal stability in Desulfotalea psychrophila: 70 °C (melting temperature is 66.9°C) [Fedoy 2007]
Crystal structure in Desulfotalea psychrophila: crystals of native DpIDH are obtained by the sitting-drop, vapour-diffusion method. The crystals are grown at 8°C. Crystals of DpIDH in complex with isocitrate (DpIDH-iso) are obtained by the hanging drop method at 8 °C [Fedoy 2007]
Names used in Desulfotalea psychrophila: DpIDH [Fedoy 2007]

Protein in Geobacillus stearothermophilus: studied in [Ramaley 1973, Curry 1976]
Natural substrates and products in Geobacillus stearothermophilus: isocitrate + NADP+ -> 2-oxoglutarate + NADPH + H+ + CO2 [Ramaley 1973, Curry 1976]
Localisation in Geobacillus stearothermophilus: mitochondrion [Curry 1976]
Molecular weight in Geobacillus stearothermophilus: 87000-92600 Da (gel filtration) [Ramaley 1973]
Temperature optimum in Geobacillus stearothermophilus: 25 °C (assay condition) [Ramaley 1973]
Renaturation in Geobacillus stearothermophilus: overnight dialysis against guanidine-HCl, GDP buffer [Curry 1976]

Protein in Vibrio parahaemolyticus: Y-4 [Fukunaga 1992]
Natural substrates and products in Vibrio parahaemolyticus: isocitrate + NADP+ -> 2-oxoglutarate + NADPH + H+ + CO2 [Fukunaga 1992]
Cofactors in Vibrio parahaemolyticus: NADP+ [Fukunaga 1992]
Specific activity in Vibrio parahaemolyticus: 156.6 µmol/min/mg [Fukunaga 1992]
Subunits in Vibrio parahaemolyticus: monomer (1 * 80000, SDS-PAGE) [Fukunaga 1992]
Molecular weight in Vibrio parahaemolyticus: 80000 Da (gel filtration) [Fukunaga 1992]

Protein in Blastocladiella emersonii / Phycomyces blakesleeanus: studied in [Meixner-Monori 1986]
Natural substrates and products in Blastocladiella emersonii / Phycomyces blakesleeanus: isocitrate + NADP+ -> 2-oxoglutarate + NADPH + H+ + CO2 [Meixner-Monori 1986]
Cofactors in Blastocladiella emersonii / Phycomyces blakesleeanus: NADP+ [Meixner-Monori 1986]
Localisation in Blastocladiella emersonii / Phycomyces blakesleeanus: cytoplasm [Meixner-Monori 1986]; mitochondrion [Meixner-Monori 1986]

Protein in Crithidia fasciculata / Starkeya novella / [Brevibacterium] flavum: studied in [Dhariwal 1987]
Natural substrates and products in Crithidia fasciculata / Starkeya novella / [Brevibacterium] flavum: isocitrate + NADP+ -> 2-oxoglutarate + NADPH + H+ + CO2 [Dhariwal 1987]
Cofactors in Crithidia fasciculata / Starkeya novella / [Brevibacterium] flavum: NADP+ [Dhariwal 1987]
Metals and ions in Crithidia fasciculata / Starkeya novella / [Brevibacterium] flavum: Mg2+ (absolute requirement for divalent cations) [Dhariwal 1987]; Mn2+ (absolute requirement for divalent cations) [Dhariwal 1987]

Protein in Moniliella megachiliensis: and strain 124A [Sawada 2009]
Specific activity in Moniliella megachiliensis: 0.06 µmol/min/mg [Sawada 2009]
Function in Moniliella megachiliensis: physiological function (part of citric acid cycle) [Sawada 2009]
Names used in Moniliella megachiliensis: ICDH [Sawada 2009]; isocytrate deyhdrogenase [Sawada 2009]

Protein in Archaeoglobus lithotrophicus / Archaeoglobus profundus: studied in [Vornolt 1995]
Specific activity in Archaeoglobus lithotrophicus / Archaeoglobus profundus: 0.01 µmol/min/mg (pH 7.5, 65°C, cell extract) [Vornolt 1995]
Source tissue in Archaeoglobus lithotrophicus / Archaeoglobus profundus: culture condition:H2/sulfate-grown cell [Vornolt 1995]
pH optimum in Archaeoglobus lithotrophicus / Archaeoglobus profundus: 7.5 (assay at) [Vornolt 1995]
Temperature optimum in Archaeoglobus lithotrophicus / Archaeoglobus profundus: 65 °C (assay at) [Vornolt 1995]

Protein in Methylobacillus flagellatus ATCC51484: Mfla_2139 (Q1GZD1) [Romkina 2017]
Natural substrates and products in Methylobacillus flagellatus ATCC51484: isocitrate + NADP+ <=> 2-oxoglutarate + CO2 + NADPH + H+ [Romkina 2017]
Substrates and products in Methylobacillus flagellatus ATCC51484: isocitrate + APADP+ <=> 2-oxoglutarate + CO2 + APADPH (60% activity compared to NAD+) [Romkina 2017]; isocitrate + NADP+ <=> 2-oxoglutarate + CO2 + NADPH + H+ (100% actiivty) [Romkina 2017]; isocitrate + NHDP+ <=> 2-oxoglutarate + CO2 + NHDPH (2.0% activity compared to NAD+) [Romkina 2017]

Protein in Citrobacter freundii: studied in [Plaut 1963]
Natural substrates and products in Citrobacter freundii: isocitrate + NADP+ -> 2-oxoglutarate + NADPH + H+ + CO2 [Plaut 1963]
Cofactors in Citrobacter freundii: NADP+ (natural coenzyme) [Plaut 1963]; NADPH [Plaut 1963]

Protein in Azotobacter sp.: studied in [Curry 1976]
Natural substrates and products in Azotobacter sp.: isocitrate + NADP+ -> 2-oxoglutarate + NADPH + H+ + CO2 [Curry 1976]
Localisation in Azotobacter sp.: mitochondrion [Curry 1976]
Renaturation in Azotobacter sp.: overnight dialysis against guanidine-HCl, GDP buffer [Curry 1976]

Protein in Cereibacter sphaeroides: i.e. Rhodobacter sphaeroides [Curry 1976]
Natural substrates and products in Cereibacter sphaeroides: isocitrate + NADP+ -> 2-oxoglutarate + NADPH + H+ + CO2 [Curry 1976]
Molecular weight in Cereibacter sphaeroides: 105000 Da (gel filtration) [Curry 1976]
Renaturation in Cereibacter sphaeroides: overnight dialysis against guanidine-HCl, GDP buffer [Curry 1976]

Protein in Mytilus edulis: studied in [Head 1980]
Natural substrates and products in Mytilus edulis: isocitrate + NADP+ -> 2-oxoglutarate + NADPH + H+ + CO2 [Head 1980]
Localisation in Mytilus edulis: cytoplasm [Head 1980]
Molecular weight in Mytilus edulis: 45000 Da (PAGE) [Head 1980]

Protein in Rhodopseudomonas palustris 285: studied in [Lebedeva 2002]
Natural substrates and products in Rhodopseudomonas palustris 285: isocitrate + NADP+ <=> 2-oxoglutarate + CO2 + NADPH + H+ (metabolic regulation, involved in the tricarboxylic acid cycle) [Lebedeva 2002]
Substrates and products in Rhodopseudomonas palustris 285: 2-oxoglutarate + CO2 + NADPH <=> isocitrate + NADP+ [Lebedeva 2002]; isocitrate + NADP+ -> 2-oxoglutarate + CO2 + NADPH + H+ [Lebedeva 2002]

Protein in Saccharolobus solfataricus DSM 1616: Q9UWG7 [Camacho 1995]
Natural substrates and products in Saccharolobus solfataricus DSM 1616: isocitrate + NADP+ -> 2-oxoglutarate + CO2 + NADPH + H+ [Camacho 1995]
Substrates and products in Saccharolobus solfataricus DSM 1616: isocitrate + NAD+ -> 2-oxoglutarate + CO2 + NADH + H+ (Km-value for NAD+ is 34fold higher compared to KM-value for NADP+) [Camacho 1995]; isocitrate + NADP+ -> 2-oxoglutarate + CO2 + NADPH + H+ (Km-value for NAD+ is 34fold higher compared to KM-value for NADP+) [Camacho 1995]

Protein in Streptomyces diastaticus M1033: studied in [Zhang 2013]
Natural substrates and products in Streptomyces diastaticus M1033: DL-isocitrate + NADP+ -> 2-oxoglutarate + CO2 + NADPH + H+ [Zhang 2013]
Substrates and products in Streptomyces diastaticus M1033: DL-isocitrate + NAD+ -> 2-oxoglutarate + CO2 + NADH + H+ (low activityy with NAD+) [Zhang 2013]; DL-isocitrate + NADP+ -> 2-oxoglutarate + CO2 + NADPH + H+ (NADP+ is the highly preferred cofactor) [Zhang 2013]

Protein in Methanococcoides methylutens MM1: MCMEM_1609 (A0A0E3SSZ6) [Wang 2020]
Natural substrates and products in Methanococcoides methylutens MM1: isocitrate + NADP+ -> 2-oxoglutarate + CO2 + NADPH + H+ [Wang 2020]
Substrates and products in Methanococcoides methylutens MM1: isocitrate + NAD+ -> 2-oxoglutarate + CO2 + NADH + H+ (the reaction is catalyzed by mutant enzymes H590L/R601D/R650S and H590L/R601D) [Wang 2020]; the enzyme is highly specific to NADP+ and cannot utilize NAD+ [Wang 2020]

Protein in Azotobacter vinelandii: studied in [Ramaley 1973]
Natural substrates and products in Azotobacter vinelandii: isocitrate + NADP+ -> 2-oxoglutarate + NADPH + H+ + CO2 [Ramaley 1973]
Molecular weight in Azotobacter vinelandii: 80000 Da (gel filtration) [Ramaley 1973]

Protein in Halobacterium salinarum: studied in [Ochiai 1984]
Natural substrates and products in Halobacterium salinarum: isocitrate + NADP+ -> 2-oxoglutarate + NADPH + H+ + CO2 [Ochiai 1984]
Cofactors in Halobacterium salinarum: NADP+ [Ochiai 1984]

Protein in Streptomyces lividans TK54: icd (B2ZAA4) [Zhang 2009]
Substrates and products in Streptomyces lividans TK54: (2R,3S)-isocitrate + NAD+ -> 2-oxoglutarate + CO2 + NADH (slow reaction) [Zhang 2009]; (2R,3S)-isocitrate + NADP+ -> 2-oxoglutarate + CO2 + NADPH [Zhang 2009]

Protein in Mycobacterium tuberculosis H37Rv: icd-1 (P9WKL1) (gene Rv3339c) [Quartararo 2013]
Natural substrates and products in Mycobacterium tuberculosis H37Rv: isocitrate + NADP+ -> 2-oxoglutarate + CO2 + NADPH + H+ [Quartararo 2013]
Substrates and products in Mycobacterium tuberculosis H37Rv: Mycobacterium tuberculosis ICDH-1 also catalyzes the formation of 2-hydroxyglutarate [Quartararo 2013]

Protein in Aeropyrum pernix DSM 11879: APE_0689.1 (Q9YE81) [Karlström 2010, Steen 2001, Karlström 2005, Jeong 2004]
Natural substrates and products in Aeropyrum pernix DSM 11879: isocitrate + NADP+ -> 2-oxoglutarate + CO2 + NADPH + H+ [Steen 2001]
Substrates and products in Aeropyrum pernix DSM 11879: isocitrate + NADP+ -> 2-oxoglutarate + CO2 + NADPH + H+ [Karlström 2010, Karlström 2005]

Protein in Thermotoga maritima DSM 3109: TM_1148 (Q9X0N2) [Steen 2001]
Natural substrates and products in Thermotoga maritima DSM 3109: isocitrate + NADP+ -> 2-oxoglutarate + CO2 + NADPH + H+ [Steen 2001]
Substrates and products in Thermotoga maritima DSM 3109: isocitrate + NADP+ -> 2-oxoglutarate + CO2 + NADPH + H+ (low activity with NAD+. Km-value for NAD+ is about 140fold higher than the KM-value for NADP+) [Steen 2001]

Protein in Yarrowia lipolytica CLIB 122: YALI0_F04095g (Q6C2Y4) [Li 2013]
Natural substrates and products in Yarrowia lipolytica CLIB 122: isocitrate + NADP+ <=> 2-oxoglutarate + CO2 + NADPH + H+ [Li 2013]
Substrates and products in Yarrowia lipolytica CLIB 122: isocitrate + NAD+ <=> 2-oxoglutarate + CO2 + NADH + H+ (low activity with mutant enzyme R322D, no activity with the wild-type enzyme) [Li 2013]

Protein in Bifidobacterium longum subsp. infantis ATCC 15697: B7GQR3 [Huang 2016]
Natural substrates and products in Bifidobacterium longum subsp. infantis ATCC 15697: isocitrate + NADP+ <=> 2-oxoglutarate + CO2 + NADPH + H+ [Huang 2016]
Substrates and products in Bifidobacterium longum subsp. infantis ATCC 15697: isocitrate + NAD+ <=> 2-oxoglutarate + CO2 + NADH + H+ (engineered enzyme mutant D253A/S257K/K260Q/R314D/H315I/T327A, cf. EC 1.1.1.41) [Huang 2016]

Protein in Vibrio sp. ABE-1: studied in [Ochiai 1979, Ochiai 1984]
Natural substrates and products in Vibrio sp. ABE-1: isocitrate + NADP+ -> 2-oxoglutarate + NADPH + H+ + CO2 [Ochiai 1979, Ochiai 1984]

Protein in Thermoleophilum minutum YS-4: YS-4 [Novotny 1991]
Natural substrates and products in Thermoleophilum minutum YS-4: isocitrate + NADP+ -> 2-oxoglutarate + NADPH + H+ + CO2 [Novotny 1991]

Protein in Vibrio parahaemolyticus Y-4: Y-4 [Fukunaga 1992]
Natural substrates and products in Vibrio parahaemolyticus Y-4: isocitrate + NADP+ -> 2-oxoglutarate + NADPH + H+ + CO2 [Fukunaga 1992]

Protein in Saccharopolyspora erythraea CA340: CA340 [Alvarado 2003]
Substrates and products in Saccharopolyspora erythraea CA340: DL-isocitrate + NADP+ -> 2-oxoglutarate + CO2 + NADPH [Alvarado 2003]

Protein in Pseudomonas fluorescens: studied in [Beriault 2005]
Application in Pseudomonas fluorescens: analysis (simultaneous detection, quantitation and purification of glucose 6-phosphate dehydrogenase, malic enzyme, and NADP-dependent isocitrate dehydrogenase by blue native gel electrophoresis) [Beriault 2005]

Protein in Thermus thermophilus HB8 / ATCC 27634 / DSM 579: icd (P33197) [Ishii 2008]
Substrates and products in Thermus thermophilus HB8 / ATCC 27634 / DSM 579: (2R,3S)-isocitrate + NADP+ -> 2-oxoglutarate + CO2 + NADPH [Ishii 2008]

Protein in Saccharomyces cerevisiae MMY011: studied in [Lu 2010]
Natural substrates and products in Saccharomyces cerevisiae MMY011: isocitrate + NADP+ -> 2-oxoglutarate + NADPH + H+ + CO2 [Lu 2010]

Protein in Arabidopsis thaliana Columbia ecotype: gene icdh [Mhamdi 2010]
Natural substrates and products in Arabidopsis thaliana Columbia ecotype: isocitrate + NADP+ -> 2-oxoglutarate + NADPH + H+ + CO2 [Mhamdi 2010]

Protein in Haloferax volcanii DSM 3757: studied in [Camacho 1995]
Natural substrates and products in Haloferax volcanii DSM 3757: isocitrate + NADP+ -> 2-oxoglutarate + CO2 + NADPH + H+ [Camacho 1995]

Protein in Staphylococcus aureus ATCC 12600: idh (D7RIE8) [Prasad 2013, Prasad 2014]
Natural substrates and products in Staphylococcus aureus ATCC 12600: isocitrate + NADP+ -> 2-oxoglutarate + CO2 + NADPH + H+ [Prasad 2013]

Protein in Capsicum annuum CMS-9704A: ICDH (J9Q6L4) (gene NADP-ICDH) [Deng 2012]
Natural substrates and products in Capsicum annuum CMS-9704A: isocitrate + NADP+ -> 2-oxoglutarate + CO2 + NADPH + H+ [Deng 2012]

Protein in Colwellia psychrerythraea DSM 8813: icd-D (Q1XIQ8), icd-M (Q1XIQ9) [Suzuki 2016]
Natural substrates and products in Colwellia psychrerythraea DSM 8813: isocitrate + NADP+ <=> 2-oxoglutarate + CO2 + NADPH + H+ [Suzuki 2016]

Protein in Mus musculus C57BL/6: Idh2 (P54071) [Han 2017]
Natural substrates and products in Mus musculus C57BL/6: isocitrate + NADP+ <=> 2-oxoglutarate + CO2 + NADPH + H+ [Han 2017]

Protein in Arabidopsis thaliana Col-0: ICDH (Q9SLK0) [Leterrier 2016]
Natural substrates and products in Arabidopsis thaliana Col-0: isocitrate + NADP+ <=> 2-oxoglutarate + CO2 + NADPH + H+ [Leterrier 2016]

Protein in Edwardsiella tarda EIB202: D0Z8Y6 [Tang 2018]
Natural substrates and products in Edwardsiella tarda EIB202: isocitrate + NADP+ <=> 2-oxoglutarate + CO2 + NADPH + H+ [Tang 2018]

Substrates and products in Escherichia coli K-12 W3110: isocitrate + NADP+ -> 2-oxoglutarate + CO2 + NADPH + H+ [Ogawa 2007]

Protein in Moniliella megachiliensis SN-G42: and strain 124A [Sawada 2009]

Protein in Archaeoglobus lithotrophicus TF-2 / Archaeoglobus profundus DSM 5631: studied in [Vornolt 1995]

Protein in Yarrowia lipolytica E 150: YALI0_F04095g (Q6C2Y4) [Yovkova 2014]

References:
[Plaut 1963] Plaut, G.W.E. Isocitrate dehydrogenase (1963), The Enzymes, 2nd Ed. (Boyer, P. D. , Lardy, H. , Myrbäck, K. , eds. ), 7, 105-126.
[Ramaley 1973] Ramaley, R.F.; Hudock, M.O. Purification and properties of isocitrate dehydrogenase (NADP) from Thermus aquaticus YT-1, Bacillus subtilis-168 and Chlamydomonas reinhardti-Y-2 (1973), Biochim. Biophys. Acta, 315, 22-36.
[Curry 1976] Curry, R.A.; Ting, I.P. Purification, properties, and kinetic observations on the isoenzymes of NADP isocitrate dehydrogenase of maize (1976), Arch. Biochem. Biophys., 176, 501-509.
[Ochiai 1979] Ochiai, T.; Fukunaga, N.; Sasaki, S. Purification and some properties of two NADP+-specific isocitrate dehydrogenases from an obligately psychrophilic marine bacterium, Vibrio sp., strain ABE-1 (1979), J. Biochem., 86, 377-384.
[Head 1980] Head, E.J.H. NADP-dependent isocitrate dehydrogenase from the mussel Mytilus edulis L. 1. Purification and characterisation (1980), Eur. J. Biochem., 111, 575-579.
[Ochiai 1984] Ochiai, T.; Fukunaga, N.; Sasaki, S. Two structurally different NADP-specific isocitrate dehydrogenases in an obligately psychrophilic bacterium, Vibrio sp. strain ABE-1 (1984), J. Gen. Appl. Microbiol., 30, 479-487.
[Meixner-Monori 1986] Meixner-Monori, B.; Kubicek, C.P.; Harrer, W.; Schreferl, G.; Rohe, M. NADP-specific isocitrate dehydrogenase from the citric acid-accumulating fungus Aspergillus niger (1986), Biochem. J., 236, 549-557.
[Dhariwal 1987] Dhariwal, K.R.; Venkitasubramanian, T.A. NADP-specific isocitrate dehydrogenase of Mycobacterium phlei ATCC 354: purification and characterization (1987), J. Gen. Microbiol., 133, 2457-2460.
[Novotny 1991] Novotny, J.F.; Perry, J.J. Characterization of a heat-stable NADP-dependent isocitrate dehydrogenase from the obligate thermophile Thermoleophilum minutum YS-4 (1991), Appl. Microbiol. Biotechnol., 35, 461-465.
[Fukunaga 1992] Fukunaga, N.; Imagawa, S.; Sahara, T.; Ishii, A.; Suzuki, M. Purification and characterization of monomeric isocitrate dehydrogenase with NADP+-specificity from Vibrio parhaemolyticus Y-4 (1992), J. Biochem., 112, 849-855.
[Alvarado 2003] Alvarado, A.; Flores, M.E. Characterization and regulation of NADP+-isocitrate dehydrogenase from Saccharopolyspora erythraea (2003), Biotechnol. Lett., 25, 1175-1178.
[Lebedeva 2002] Lebedeva, N.V.; Malinina, N.V.; Ivanovsky, R.N. A comparative study of the isocitrate dehydrogenases of Chlorobium limicola forma thiosulfatophilum and Rhodopseudomonas palustris (2002), Microbiology, 71, 657-662.
[Beriault 2005] Beriault, R.; Chenier, D.; Singh, R.; Middaugh, J.; Mailloux, R.; Appanna, V. Detection and purification of glucose 6-phosphate dehydrogenase, malic enzyme, and NADP-dependent isocitrate dehydrogenase by blue native polyacrylamide gel electrophoresis (2005), Electrophoresis, 26, 2892-2897.
[Ogawa 2007] Ogawa, T.; Murakami, K.; Mori, H.; Ishii, N.; Tomita, M.; Yoshin, M. Role of phosphoenolpyruvate in the NADP-isocitrate dehydrogenase and isocitrate lyase reaction in Escherichia coli (2007), J. Bacteriol., 189, 1176-1178.
[Fedoy 2007] Fedoy, A.E.; Yang, N.; Martinez, A.; Leiros, H.K.; Steen, I.H. Structural and functional properties of isocitrate dehydrogenase from the psychrophilic bacterium Desulfotalea psychrophila reveal a cold-active enzyme with an unusual high thermal stability (2007), J. Mol. Biol., 372, 130-149.
[Zhang 2009] Zhang, B.; Wang, B.; Wang, P.; Cao, Z.; Huang, E.; Hao, J.; Dean, A.M.; Zhu, G. Enzymatic characterization of a monomeric isocitrate dehydrogenase from Streptomyces lividans TK54 (2009), Biochimie, 91, 1405-1410.
[Ishii 2008] Ishii, N.; Umemura, K.; Miyazaki, K. Supramolecular complex formation and crystallization of isocitrate dehydrogenase from Thermus thermophilus HB8: preliminary studies with X-ray crystallography and atomic force microscopy (2008), Biosci. Biotechnol. Biochem., 72, 2369-2376.
[Sawada 2009] Sawada, K.; Taki, A.; Yamakawa, T.; Seki, M. Key role for transketolase activity in erythritol production by Trichosporonoides megachiliensis SN-G42 (2009), J. Biosci. Bioeng., 108, 385-390.
[Lu 2010] Lu, Q.; McAlister-Henn, L. Peroxisomal localization and function of NADP+-specific isocitrate dehydrogenases in yeast (2010), Arch. Biochem. Biophys., 493, 125-134.
[Mhamdi 2010] Mhamdi, A.; Mauve, C.; Gouia, H.; Saindrenan, P.; Hodges, M.; Noctor, G. Cytosolic NADP-dependent isocitrate dehydrogenase contributes to redox homeostasis and the regulation of pathogen responses in Arabidopsis leaves (2010), Plant Cell Environ., 33, 1112-1123.
[Camacho 1995] Camacho, M.L.; Brown, R.A.; Bonete, M.J.; Danson, M.J.; Hough, D.W. Isocitrate dehydrogenases from Haloferax volcanii and Sulfolobus solfataricus: enzyme purification, characterisation and N-terminal sequence (1995), FEMS Microbiol. Lett., 134, 85-90.
[Prasad 2013] Prasad, U.V.; Vasu, D.; Kumar, Y.N.; Kumar, P.S.; Yeswanth, S.; Swarupa, V.; Phaneendra, B.V.; Chaudhary, A.; Sarma, P.V. Cloning, expression and characterization of NADP-dependent isocitrate dehydrogenase from Staphylococcus aureus (2013), Appl. Biochem. Biotechnol., 169, 862-869.
[Vornolt 1995] Vornolt, J.; Kunow, J.; Stetter, K.; Thauer, R. Enzymes and coenzymes of the carbon monoxide dehydrogenase pathway for autotrophic CO2 fixation in Archaeoglobus lithotrophicus and the lack of carbon monoxide dehydrogenase in the heterotrophic A. profundus (1995), Arch. Microbiol., 163, 112-118.
[Quartararo 2013] Quartararo, C.E.; Hazra, S.; Hadi, T.; Blanchard, J.S. Structural, kinetic and chemical mechanism of isocitrate dehydrogenase-1 from Mycobacterium tuberculosis (2013), Biochemistry, 52, 1765-1775.
[Deng 2012] Deng, M.H.; Wen, J.F.; Huo, J.L.; Zhu, H.S.; Dai, X.Z.; Zhang, Z.Q.; Zhou, H.; Zou, X.X. Molecular cloning, sequence characterization of a novel pepper gene NADP-ICDH and its effect on cytoplasmic male sterility (2012), Genet. Mol. Res., 11, 3020-3031.
[Zhang 2013] Zhang, B.; Wang, P.; Wang, A.; Wang, W.; Tang, W.; Zhu, G. Expression and characterization of a novel isocitrate dehydrogenase from Streptomyces diastaticus No. 7 strain M1033 (2013), Mol. Biol. Rep., 40, 1615-1623.
[Yovkova 2014] Yovkova, V.; Otto, C.; Aurich, A.; Mauersberger, S.; Barth, G. Engineering the alpha-ketoglutarate overproduction from raw glycerol by overexpression of the genes encoding NADP(+)-dependent isocitrate dehydrogenase and pyruvate carboxylase in Yarrowia lipolytica (2014), Appl. Microbiol. Biotechnol., 98, 2003-2013.
[Karlström 2010] Karlström, M.; Chiaraluce, R.; Giangiacomo, L.; Steen, I.H.; Birkeland, N.K.; Ladenstein, R.; Consalvi, V. Thermodynamic and kinetic stability of a large multi-domain enzyme from the hyperthermophile Aeropyrum pernix (2010), Extremophiles, 14, 213-223.
[Steen 2001] Steen, I.H.; Madern, D.; Karlström, M.; Lien, T.; Ladenstein, R.; Birkeland, N.K. Comparison of isocitrate dehydrogenase from three hyperthermophiles reveals differences in thermostability, cofactor specificity, oligomeric state, and phylogenetic affiliation (2001), J. Biol. Chem., 276, 43924-43931.
[Karlström 2005] Karlström, M.; Stokke, R.; Steen, I.H.; Birkeland, N.K.; Ladenstein, R. Isocitrate dehydrogenase from the hyperthermophile Aeropyrum pernix: X-ray structure analysis of a ternary enzyme-substrate complex and thermal stability (2005), J. Mol. Biol., 345, 559-577.
[Jeong 2004] Jeong, J.J.; Sonoda, T.; Fushinobu, S.; Shoun, H.; Wakagi, T. Crystal structure of isocitrate dehydrogenase from Aeropyrum pernix (2004), Proteins, 55, 1087-1089.
[Li 2013] Li, X.; Wang, P.; Ge, Y.; Wang, W.; Abbas, A.; Zhu, G. NADP+-specific isocitrate dehydrogenase from oleaginous yeast Yarrowia lipolytica CLIB122: biochemical characterization and coenzyme sites evaluation (2013), Appl. Biochem. Biotechnol., 171, 403-416.
[Prasad 2014] Prasad, U.V.; Swarupa, V.; Yeswanth, S.; Kumar, P.S.; Kumar, E.S.; Reddy, K.M.; Kumar, Y.N.; Rani, V.J.; Chaudhary, A.; Sarma, P.V. Structural and functional analysis of Staphylococcus aureus NADP-dependent IDH and its comparison with bacterial and human NADP-dependent IDH (2014), Bioinformation, 10, 81-86.
[Suzuki 2016] Suzuki, K.; Takada, Y. Characterization of NADP(+)-dependent isocitrate dehydrogenase isozymes from a psychrophilic bacterium, Colwellia psychrerythraea strain 34H (2016), Biosci. Biotechnol. Biochem., 80, 1492-1498.
[Huang 2016] Huang, S.; Cheng, H.; Wang, P.; Zhu, G. Biochemical characterization and complete conversion of coenzyme specificity of isocitrate dehydrogenase from bifidobacterium longum (2016), Int. J. Mol. Sci., 17, 296.
[Han 2017] Han, S.J.; Jang, H.S.; Noh, M.R.; Kim, J.; Kong, M.J.; Kim, J.I.; Park, J.W.; Park, K.M. Mitochondrial NADP+-dependent isocitrate dehydrogenase deficiency exacerbates mitochondrial and cell damage after kidney ischemia-reperfusion injury (2017), J. Am. Soc. Nephrol., 28, 1200-1215.
[Leterrier 2016] Leterrier, M.; Barroso, J.B.; Valderrama, R.; Begara-Morales, J.C.; Sanchez-Calvo, B.; Chaki, M.; Luque, F.; Vinegla, B.; Palma, J.M.; Corpas, F.J. Peroxisomal NADP-isocitrate dehydrogenase is required for Arabidopsis stomatal movement (2016), Protoplasma, 253, 403-415.
[Wang 2020] Wang, P.; Wang, Y.; Guo, X.; Huang, S.; Zhu, G. Biochemical and phylogenetic characterization of a monomeric isocitrate dehydrogenase from a marine methanogenic archaeon Methanococcoides methylutens (2020), Extremophiles, 24, 319-328 .
[Hyskova 2017] Hyskova, V.; Pliskova, V.; Cerveny, V.; Ryslava, H. NADP-dependent enzymes are involved in response to salt and hypoosmotic stress in cucumber plants (2017), Gen. Physiol. Biophys., 36, 247-258 .
[Romkina 2017] Romkina, A.; Kiriukhin, M. Biochemical and molecular characterization of the isocitrate dehydrogenase with dual coenzyme specificity from the obligate methylotroph Methylobacillus flagellatus (2017), PLoS ONE, 12, e0176056 .
[Pascual 2018] Pascual, M.B.; Molina-Rueda, J.J.; Canovas, F.M.; Gallardo, F. Overexpression of a cytosolic NADP+-isocitrate dehydrogenase causes alterations in the vascular development of hybrid poplars (2018), Tree Physiol., 38, 992-1005 .
[Tang 2018] Tang, X.; Liu, F.; Sheng, X.; Xing, J.; Zhan, W. Recombinant NADP-dependent isocitrate dehydrogenase of Edwardsiella tarda induces both Th1 and Th2 type immune responses and evokes protective efficacy against edwardsiellosis (2018), Vaccine, 36, 2337-2345 .